An enzyme

Reaction
6-(D-glucose-1-phospho)-D-mannosylglycoprotein + H2O = alpha-D-glucose 1-phosphate + D-mannosylglycoprotein

Reactions in KEGG
6-(D-Glucose-1-phospho)-D-mannosylglycoprotein + H2O <=> D-Glucose 1-phosphate + D-Mannosylglycoprotein (R04180)

Substrates
6-(D-glucose-1-phospho)-D-mannosylglycoprotein; H2O

Products
alpha-D-glucose 1-phosphate; D-mannosylglycoprotein

Name of this enzyme: glucose-1-phospho-D-mannosylglycoprotein phosphodiesterase
EC 3.1.4.51
Class: Hydrolases > Acting on ester bonds > Phosphoric-diester hydrolases
Systematic name: 6-(D-glucose-1-phospho)-D-mannosylglycoprotein glucose-1-phosphohydrolase
Also called: alpha-glucose-1-phosphate phosphodiesterase

Comment
The enzyme is specific for the product of EC 2.7.8.19 UDP-glucose---glycoprotein glucose phosphotransferase.

History
EC 3.1.4.51 created 1992

References
Srisomsap C et al. An alpha-glucose-1-phosphate phosphodiesterase is present in rat liver cytosol. J Biol Chem 264:20540-6 (1989) PMID:2555363
